# RP2
Organism: Homo sapiens
Identifier: O75695
Protein name: Protein XRP2

Regulation collected from pathway and interaction resources:
- AR (Androgen receptor) regulates transcription of RP2 [HTRIdb; PMID 20610535]
- hsa-miR-21 targets the mRNA of RP2 [miRecords; PMID 17991735]
- Binding partners, no direction known: ARL3 [BioGRID, HINT, HPRD, Lit-BM-17; PMID 11847227, 16472755, 18588884]; OSTF1 [HINT, HuRI; PMID 33961781]

Intercellular roles and location: intracellular, plasma membrane